Reaction: alpha-D-glucose (MNXM1105027) = Beta-D-fructose (MNXM729618)
Not balanced or not checked.
Compounds:
- alpha-D-glucose (MNXM1105027; chebi:17925), C6H12O6, charge 0, SMILES OC[C@H]1O[C@H](O)[C@H](O)[C@@H](O)[C@@H]1O
- Beta-D-fructose (MNXM729618; biggM:fru_B)

The same reaction in each source database:
- BiGG: Beta-D-fructose = Alpha-D-glucose

Names: Alpha-D-Glucose aldose-ketose-isomerase; mannose isomerase
EC numbers: 5.3.1.7 (mannose isomerase)
Source identifiers: BiGG AGAKI
MetaNetX MNXR95526
